Pathway figure: Involvement of arginine in human physiology
Paper: Arginine dependence of tumor cells: targeting a chink in cancer’s armor. MD Patil, et al. Oncogene. ;35(38):4957-4972. PMC5457742, F2

Caption: Involvement of arginine in human physiology. Arginine is a dibasic, cationic amino acid and is considered as ‘conditionally essential’ amino acid. Arginine plays a crucial role in innate and adaptive immunity. For example, increased role of arginine in myeloid-derived suppressor cells results in the impairment of T-cell proliferation and function. Arginine has been identified as the sole physiological precursor for NO, a key performer in many cellular regulatory functions. Arginine also is a precursor of two important amino acids, proline and glutamate. One of the most important roles of arginine is its implication in the synthesis of polyamines through the diversion from NO synthesis pathway. Polyamines are known to promote tumor growth, invasion and metastasis. Arginine also has a vital role in the synthesis of nucleotides, creatine, agmatine and hormones such as insulin and prolactin.
